# CLPS-PNLIP (Colipase, P04118, P16233), Homo sapiens

Lipid metabolism enzyme curated in SwissLipids (SLC:000000043). Curated reactions: 5.

1. 1,2,3-tri-(9Z-octadecenoyl)-glycerol + H2O => (9Z)-octadecenoate + di-(9Z)-octadecenoylglycerol + H+ (RHEA:38576)
2. H2O + 1,2,3-trioctanoylglycerol => dioctanoylglycerol + octanoate + H+ (RHEA:47865)
3. H2O + 1,2,3-tributanoylglycerol => H+ + dibutanoylglycerol + butyrate (RHEA:40476)
4. H2O + 1,2-dioleoylglycerol => (9Z)-octadecenoylglycerol + H+ + (9Z)-octadecenoate (RHEA:38456)
5. all-trans-retinyl palmitate + H2O => hexadecanoate + H+ + all-trans-retinol (RHEA:13934)